Type: synthetic organic

Targets:
1. 5-HT2A receptor [HTR2A] (antagonist; pIC50 7.2; human; PMID 29615471)
2. NET [Slc6a2] (inhibitor, inhibition; pKi 8.2; rat; PMID 29615471)
3. SERT [Slc6a4] (inhibitor, inhibition; pKi 8.3; rat; PMID 29615471)

Ligand: H05